Akirin2 (MGI:MGI:1889364)
GO-CAM causal activity model. Organism: Mus musculus.

Annotated activities:
- Akirin2 acts causally upstream of or within positive regulation of interleukin-6 production [mutant phenotype: PMID 18066067]
- Akirin2 acts causally upstream of or within positive regulation of transcription by RNA polymerase II (input Cxcl10) [mutant phenotype: PMID 18066067]
- Akirin2 acts causally upstream of or within positive regulation of transcription by RNA polymerase II (input Bcl3) [mutant phenotype: PMID 18066067]
- Akirin2 acts causally upstream of or within positive regulation of transcription by RNA polymerase II (input Ccl5) [mutant phenotype: PMID 18066067]
- Akirin2 acts causally upstream of or within positive regulation of transcription by RNA polymerase II (input Il6) [mutant phenotype: PMID 18066067]
- Akirin2 acts causally upstream of or within response to lipopolysaccharide [mutant phenotype: PMID 18066067]
Other statements:
- Akirin2 (located in nucleus) [sequence orthology: PMID 18066067]